Disease: Adenovirus infection
KEGG disease H00371
Category: Viral infectious disease

Adenoviruses (Ads) are recognized as etiologic agents of the respiratory and gastrointestinal tracts, eye, and kidney. Ads are rarely associated with severe clinical symptoms in healthy individuals. In contrast, in the pediatric population, military recruits, and immunocompromised individuals, Ad infections often result in disseminated and potentially life-threatening disease. Ocular Ad infections are among the leading causes of viral conjunctivitis.

Pathogens:
* Human mastadenovirus A
* Human mastadenovirus B
* Human mastadenovirus C
* Human mastadenovirus D
* Human mastadenovirus E
* Human mastadenovirus F

Subgroups:
* Viral conjunctivitis

Classification:
* Human diseases in ICD-11 classification > 01 Certain infectious or parasitic diseases > Certain other viral diseases > Viral infection of unspecified site > 1D90  Adenovirus infection of unspecified site
* Genome-based classification of infectious diseases > Viral infections > Infections caused by dsDNA viruses

Cross-references:
* ICD-11: 1D90
* MeSH: D000258

References:
* Hayashi S and Hogg JC. Adenovirus infections and lung disease. Curr Opin Pharmacol 7:237-43 (2007) doi:10.1016/j.coph.2006.11.014
* Lenaerts L et al. Clinical features and treatment of adenovirus infections. Rev Med Virol 18:357-74 (2008) doi:10.1002/rmv.589
